Reaction: aldehydo-D-ribose 5-phosphate = D-ribulose 5-phosphate
Mass and charge balanced.

The same reaction in each source database:
- MetaCyc: D-ribose 5-phosphate <=> D-ribulose 5-phosphate
- Rhea: aldehydo-D-ribose 5-phosphate = D-ribulose 5-phosphate
- SABIO-RK: D-Ribose 5-phosphate = D-Ribulose 5-phosphate

Names: ribose-5-phosphate isomerase; glucose-6-phosphate isomerase
EC numbers: 5.3.1.6 (ribose-5-phosphate isomerase); 5.3.1.9 (glucose-6-phosphate isomerase)
Source identifiers: MetaCyc RIB5PISOM-RXN, Rhea 14657, SABIO-RK 65
MetaNetX MNXR146354
